anthocyanin 5-O-glucoside-6'''-O-malonyltransferase
KEGG ortholog K12934
Symbol: 5MaT1
EC: 2.3.1.172

[Reactions catalysed]
* Pelargonidin 3-O-(6-caffeoyl-beta-D-glucoside) 5-O-beta-D-glucoside + Malonyl-CoA <=> 4'''-Demalonylsalvianin + CoA (R06799)
* Cyanidin 3-O-(6-O-p-coumaroyl)glucoside-5-O-glucoside + Malonyl-CoA <=> Malonylshisonin + CoA (R07910)

[Pathways]
* Anthocyanin biosynthesis (map00942)
* Biosynthesis of secondary metabolites (map01110)

[Functional classification]
* Enzymes > 2. Transferases > 2.3  Acyltransferases > 2.3.1  Transferring groups other than aminoacyl groups > 2.3.1.172  anthocyanin 5-O-glucoside 6'''-O-malonyltransferase

[Cross-references]
* GO: 0033810

[References]
* Suzuki H et al. Malonyl-CoA:anthocyanin 5-O-glucoside-6"'-O-malonyltransferase from scarlet sage (Salvia splendens) flowers. Enzyme purification, gene cloning, expression, and characterization. J Biol Chem 276:49013-9 (2001) doi:10.1074/jbc.M108444200
